benzoate biosynthesis II (CoA-independent, non-β-oxidative) (MetaCyc pathway)

4 reactions in ModelSEED biochemistry, ordered through shared intermediates.

1. L-Phenylalanine <=> NH3 + (E)-Cinnamate
  L-phenylalanine ammonia-lyase (trans-cinnamate-forming), rxn00495; EC 4.3.1.24, 4.3.1.25, 4.3.1.5; dG'0 -1.0 +/- 0.2 kcal/mol (openTECR)
2. H2O + (E)-Cinnamate <=> 3-hydroxy-3-phenyl propionic acid
  RXN-11269.c, rxn21593
3. 3-hydroxy-3-phenyl propionic acid <=> Acetate + Benzaldehyde
  RXN-11270.c, rxn21594; dG'0 -0.0 +/- 0.3 kcal/mol (eQuilibrator)
4. H2O + NAD + Benzaldehyde => NADH + 2 H+ + Benzoate
  Benzaldehyde:NAD+ oxidoreductase, rxn01032; EC 1.2.1.28, 1.2.1.29; dG'0 -8.2 +/- 0.4 kcal/mol (eQuilibrator)

Classes: Benzoate Biosynthesis; Aromatic Compound Biosynthesis